Nptx1 (MGI:MGI:107811)
GO-CAM causal activity model. Organism: Mus musculus.

Annotated activities:
- Nptx1 acts causally upstream of or within axonogenesis involved in innervation [PMID 16763034]